Signaling by ALK fusions and activated point mutants (part 3 of 3)

Organism: Homo sapiens
Source: Reactome R-HSA-9725370

Part of: Signaling by ALK in cancer

Steps, following the curated links (steps without a link are placed after those that make their inputs), 31 in all:

(20) ALK fusions phosphorylate PLCG1
PLC gamma-binding ALK fusion proteins:PLCG1 [plasma membrane] + 4 ATP [cytosol] -> ALK fusions:p-4Y PLCG1 [plasma membrane] + 4 ADP [cytosol]
Enzyme or catalyst: PLC gamma-binding ALK fusion proteins:PLCG1 [plasma membrane], protein tyrosine kinase activity (active unit: GRB2- and PLC gamma-binding ALK fusion protein dimers) (EC 2.7.10.2)
PLC gamma is phosphorylated downstream of ALK fusions, activating it. PLC gamma signaling promotes cellular proliferation and differentiation (Bai et al, 1998; reviewed in Chiarle et al, 2008; Palmer et al, 2009).
Where:
  PLC gamma-binding ALK fusion proteins:PLCG1 = complex of PIP3, PLCG1, GRB2- and PLC gamma-binding ALK fusion protein dimers
  PIP3 = 1-phosphatidyl-1D-myo-inositol 3,4,5-trisphosphate(7-)
  GRB2- and PLC gamma-binding ALK fusion protein dimers = any of NPM1(1-117)-p-7Y ALK(1058-1620) fusion dimer, TFG(1-138)-p-7Y ALK(1058-1620) fusion dimer, TFG(1-193)-p-7Y ALK(1058-1620) dimer, TFG(1-240)-p-7Y ALK(1058-1620) fusion dimer, ATIC(1-230)-p-7Y ALK(1059-1620) fusion dimer, ATIC(1-229)-p-7Y ALK(1058-1620) fusion dimer
  NPM1(1-117)-p-7Y ALK(1058-1620) fusion dimer = complex of 2 NPM1(1-117)-p-7Y-ALK(1058-1620) fusion
  NPM1(1-117)-p-7Y-ALK(1058-1620) fusion: with Insertion of residues 1058 to 1620 at 118 from UniProt:Q9UM73 ALK, O4'-phospho-L-tyrosine at 1278, O4'-phospho-L-tyrosine at 1282, O4'-phospho-L-tyrosine at 1283, O4'-phospho-L-tyrosine at 1096, O4'-phospho-L-tyrosine at 1359, O4'-phospho-L-tyrosine at 1507, O4'-phospho-L-tyrosine at 1604
  TFG(1-138)-p-7Y ALK(1058-1620) fusion dimer = complex of 2 TFG(1-138)-p-7Y-ALK(1058-1620) fusion
  TFG(1-138)-p-7Y-ALK(1058-1620) fusion: with Insertion of residues 1058 to 1620 at 139 from UniProt:Q9UM73 ALK, O4'-phospho-L-tyrosine at 1096, O4'-phospho-L-tyrosine at 1278, O4'-phospho-L-tyrosine at 1282, O4'-phospho-L-tyrosine at 1283, O4'-phospho-L-tyrosine at 1359, O4'-phospho-L-tyrosine at 1507, O4'-phospho-L-tyrosine at 1604
  TFG(1-193)-p-7Y ALK(1058-1620) dimer = complex of 2 TFG(1-193)-p-7Y-ALK(1058-1620)
  TFG(1-193)-p-7Y-ALK(1058-1620): with Insertion of residues 1058 to 1620 at 194 from UniProt:Q9UM73 ALK, O4'-phospho-L-tyrosine at 1096, O4'-phospho-L-tyrosine at 1278, O4'-phospho-L-tyrosine at 1282, O4'-phospho-L-tyrosine at 1283, O4'-phospho-L-tyrosine at 1359, O4'-phospho-L-tyrosine at 1507, O4'-phospho-L-tyrosine at 1604
  TFG(1-240)-p-7Y ALK(1058-1620) fusion dimer = complex of 2 TFG(1-240)-p-7Y-ALK(1058-1620) fusion
  TFG(1-240)-p-7Y-ALK(1058-1620) fusion: with Insertion of residues 1058 to 1620 at 241 from UniProt:Q9UM73 ALK, O4'-phospho-L-tyrosine at 1096, O4'-phospho-L-tyrosine at 1278, O4'-phospho-L-tyrosine at 1282, O4'-phospho-L-tyrosine at 1283, O4'-phospho-L-tyrosine at 1359, O4'-phospho-L-tyrosine at 1507, O4'-phospho-L-tyrosine at 1604
  ATIC(1-230)-p-7Y ALK(1059-1620) fusion dimer = complex of 2 ATIC(1-230)-p-7Y-ALK(1059-1620) fusion
  ATIC(1-230)-p-7Y-ALK(1059-1620) fusion: with Insertion of residues 1059 to 1620 at 231 from UniProt:Q9UM73 ALK, O4'-phospho-L-tyrosine at 1096, O4'-phospho-L-tyrosine at 1278, O4'-phospho-L-tyrosine at 1282, O4'-phospho-L-tyrosine at 1283, O4'-phospho-L-tyrosine at 1359, O4'-phospho-L-tyrosine at 1507, O4'-phospho-L-tyrosine at 1604
  ATIC(1-229)-p-7Y ALK(1058-1620) fusion dimer = complex of 2 ATIC(1-229)-p-7Y-ALK(1058-1620) fusion
  ATIC(1-229)-p-7Y-ALK(1058-1620) fusion: with Insertion of residues 1058 to 1620 at 230 from UniProt:Q9UM73 ALK, O4'-phospho-L-tyrosine at 1278, O4'-phospho-L-tyrosine at 1282, O4'-phospho-L-tyrosine at 1283, O4'-phospho-L-tyrosine at 1096, O4'-phospho-L-tyrosine at 1359, O4'-phospho-L-tyrosine at 1507, O4'-phospho-L-tyrosine at 1604
  ALK fusions:p-4Y PLCG1 = complex of PIP3, p-PLCG1, GRB2- and PLC gamma-binding ALK fusion protein dimers
  p-PLCG1: with O4'-phospho-L-tyrosine at 472, O4'-phospho-L-tyrosine at 771, O4'-phospho-L-tyrosine at 783, O4'-phospho-L-tyrosine at 1253
PMID: 9819383, 18097461, 19459784
Leads on, in another pathway, to: STAT3-dependent DNMT1 gene expression (in Nuclear events stimulated by ALK signaling in cancer)

(21) NPM1-ALK-dependent MAPK8,9 phosphorylation
MAPK8,9 + 2 ATP -> p-T,Y MAPK8,9 + 2 ADP
Location: cytosol
Activators (+): NPM1(1-117)-p-7Y ALK(1058-1620) fusion dimer
NPM1-ALK promotes the phosphorylation of MAPK8 and MAPK9 (also known as JNK1 and2) in a manner that depends on ALK kinase activity. Activation of JNKs in ALCL cells contributes to cellular proliferation by activating members of the AP1 transcription factor family, including c-JUN, that in turn regulate expression of key cell cycle factors such as cyclins and cyclin inhibitors (Leventaki et al, 2007; Cui et al, 2009; reviewed in Shaulian and Karin, 2002)
Where:
  MAPK8,9 = any of MAPK8, MAPK9
  p-T,Y MAPK8,9 = any of p-T,Y-MAPK8, p-T183,Y185-MAPK9
  p-T,Y-MAPK8: with O-phospho-L-threonine, O4'-phospho-L-tyrosine
  p-T183,Y185-MAPK9: with O-phospho-L-threonine at 183, O4'-phospho-L-tyrosine at 185
PMID: 17416736, 11988758, 19286999
Leads to: step 22, step 26

(22) p-T,Y MAPK8,9 translocate to the nucleus
p-T,Y MAPK8,9 [cytosol] -> p-T,Y MAPK8,9 [nucleoplasm]
After NPM1-ALK-stimulated phosphorylation, MAPK8 and 9 promote activation of nuclear targets such as JUN (Leventaki et al, 2007).
PMID: 17416736
Leads to: step 23, step 25

(23) p-T,Y MAPK8,9 bind TP53
p-S15,S20-TP53 Tetramer + p-T,Y MAPK8,9 -> p-T,Y MAPK8,9:TP53 tetramer
Location: nucleoplasm
NPM1-ALK and JNK signaling regulate TP53 activity and stability in ALCL cells and tissues (Cui et al, 2009), consistent with a role for JNK in TP53 activity seen in other studies (Cui et al, 2009; Fuchs et al, 1998). Inhibition of JNK (MAPK8 and 9) phosphorylation inhibits formation of a TP53:JNK complex, stabilizes TP53 protein levels and decreases TP53 ubiquitination, supporting a role for phosphorylated JNK signaling in promoting the degradation of TP53 in these cells (Cui et al, 2009).
Where:
  p-S15,S20-TP53 Tetramer = complex of 4 p-S15,S20-TP53
  p-S15,S20-TP53: with O-phospho-L-serine at 20, O-phospho-L-serine at 15
  p-T,Y MAPK8,9:TP53 tetramer = complex of p-S15,S20-TP53 Tetramer, p-T,Y MAPK8,9
PMID: 9732264, 19286999
Leads to: step 24

(24) JNK-dependent inhibition of TP53 ubiquitination
p-S15,S20-TP53 Tetramer -> Ub:p-S15,S20-TP53
Location: nucleoplasm
Activators (+): p-T,Y MAPK8,9:TP53 tetramer
TP53 ubiquitination is positively regulated in NPM1-ALK ALCL cells by active JNK kinases (Cui et al, 2009).
Where:
  Ub:p-S15,S20-TP53 = complex of Ubiquitin, PolyUb,p-S15,S20-TP53
  Ubiquitin = any of RPS27A(1-76), UBA52(1-76), UBB(1-76), UBB(77-152), UBB(153-228), UBC(1-76), UBC(77-152), UBC(153-228), UBC(229-304), UBC(305-380), UBC(381-456), UBC(457-532), UBC(533-608), UBC(609-684)
  PolyUb,p-S15,S20-TP53: with O-phospho-L-serine at 20, O-phospho-L-serine at 15, ubiquitinylated lysine
PMID: 19286999

(25) NPM1-ALK- and JUN-dependent CDKN1A gene repression
p21 gene (CDKN1A) -> CDKN1A
Location: nucleoplasm
Negative regulators: p-S63,S73-JUN
CDKN1A expression is repressed downstream of NPM1-ALK in a manner that depends on JNK Leventaki et al, 2007; Cui et al, 2009). JNK-mediated repression of CDKN1A may be mediated through JUN or TP53 (Leventaki et al, 2007; Cui et al, 2009). Repression of this cell cycle inhibitor is one way in which NPM1-ALK signaling promotes proliferative growth.
Where:
  p-S63,S73-JUN: with O-phospho-L-serine at 63, O-phospho-L-serine at 73
PMID: 17416736, 19286999

(26) NPM1-ALK- and JNK-dependent JUN phosphorylation
JUN + 2 ATP -> 2 ADP + p-S63,S73-JUN
Location: nucleoplasm
Activators (+): p-T,Y MAPK8,9
JUN is phosphorylated downstream of activated JNK in NPM1-ALK cells in a manner that depends on JNK and ALK kinasae activity (Leventaki et al, 2007). The JNK-JUN signaling axis contributes to the proliferatiion of ALCL cells by altering the expression of key cell-cycle factors such as CCND1 (cyclin D) and CDKN1A (p21) (Leventaki et al, 2007; Cui et al, 2009; reviewed in Shaulian et al, 2002).
PMID: 17416736, 11988758, 19286999

(27) NPM1-ALK-dependent TYK2 phosphorylation
TYK2 + 2 ATP -> p-TYK2 {O4'-phospho-L-tyrosine at 1055, O4'-phospho-L-tyrosine at 1054} + 2 ADP
Location: cytosol
Activators (+): IL10 [extracellular region] | IL22 [extracellular region] | NPM1(1-117)-p-7Y ALK(1058-1620) fusion dimer
The JAK family member TYK2 is phosphorylated in anaplastic large cell lymphoma (ALCL) in both NPM1-ALK positive and ALK- cases. TYK2 phosphorylation promotes phosphorylation of both STAT1 and STAT3, although direct TYK2-mediated phosphorylation has not been demonstrated. Active TYK2 additionally contributes to increased expression of the pro-survival gene MCL1,. Consistent with this, knockdown of TYK2 induces death in human ALCL cell lines (Prutsch et al, 2019).
PMID: 30131584
Leads to: step 29

(28) TYK2-dependent STAT1 and STAT3 phosphorylation
STAT1, STAT3 + 2 ATP -> 2 ADP + pY,pS STAT1, STAT3
Location: cytosol
Activators (+): p-TYK2 {O4'-phospho-L-tyrosine at 1055, O4'-phospho-L-tyrosine at 1054}
STAT1 and STAT3 are phosphorylated in ALK+ and ALK- ALCL in a manner that depends on active TYK2. Knockout or inhibition of TYK2 in ALCL human and mouse models abrogates STAT1 and STAT3 phosphorylation, decreases expression of MCL1 and increases cell death, implicating a TYK2-STAT-MCL signaling cascade in ALCL cell survival (Prutsch et al, 2019). Direct phosphorylation of STAT1 and STAT3 by TYK2 has not been demonstrated, nor has direct binding of either STAT to the promoter of the MCL1 gene, despite previous evidence supporting a JAK/STAT/MCL1 pathway (Prutsch et al, 2019; Rassidakis et al, 2002). Moreover, although autocrine stimulation of IL10 and IL22 has been implicated in the activation of TYK2 in these cells, the precise mechanism for TYK2 upregulation in ALCLs has not been determined (Prutsch et al, 2019).
STAT3 is a known effector of NPM1-ALK-mediated signaling, but the role of STAT1 is somewhat less clear (Crescenzo et al, 2015; Chiarle et al, 2005; reviewed in Chiarle, 2008). STAT1 has been described as a tumor suppressor in ALCL, and one study showed that STAT1 is downregulated in ALCL in an NPM1-ALK- and proteasome-dependent fashion (Wu et al, 2015; Avalle et al, 2012; Zhang and Liu, 2017).
Where:
  STAT1, STAT3 = any of STAT3, STAT1
  pY,pS STAT1, STAT3 = any of p-Y705,S727-STAT3(2-770), p-Y701,S727-STAT1
  p-Y705,S727-STAT3(2-770): with O-phospho-L-serine at 727, O4'-phospho-L-tyrosine at 705
  p-Y701,S727-STAT1: with O4'-phospho-L-tyrosine at 701, O-phospho-L-serine at 727
PMID: 24058752, 28950072, 15895073, 25873174, 30131584, 25921060, 12057933

(29) NPM1-ALK- and TYK2-dependent MCL1 gene expression
MCL1 gene (ADAMTSL4-AS1) [nucleoplasm] -> MCL1 [cytosol]
Activators (+): p-TYK2 {O4'-phospho-L-tyrosine at 1055, O4'-phospho-L-tyrosine at 1054} [cytosol]
MCL1 is a pro-survival member of the BCL2 family. MCL1 is upregulated in ALCL ALK+ lines in a manner that depends on active TYK2 protein (Prutsch et al, 2019). Stimulation of MCL1 expression may depend on phosphorylated STAT1 or STAT3, but direct binding of the STAT proteins to the MCL1 promoter has not been demonstrated in this context (Prutsch et al, 2019; Epling-Burnette et al, 2001). MCL1 expression contributes to the survival of ALCL cells (Prutsch et al, 2019; Rassidakis et al, 2002).
PMID: 11390502, 30131584, 12057933

(30) MYH9- and RNF213-ALK fusions are phosphorylated
MYH9- and RNF213-ALK fusions -> p-7Y MYH9- and RNF213-ALK fusions
Location: cytosol
MYH9 and RNF213 are unusual fusion partners of ALK that have been identified in anaplastic large cell lymphoma (ALCL) (Lamant et al, 2003; Cools et al 2002).
The MYH9 gene encodes a non-muscle myosin heavy chain with roles in cell division, motility and secretion. Although MYH9 is capable of oligomerization by virtue of an N-terminal coiled-coil region, this domain is not present in the ALK fusion protein. The ALK fusion also lacks kinase activity as assessed by in vitro assays. Despite both of these facts, the fusion protein is constitutively phosphorylated in vivo. How or whether this fusion proteins functions in oncogenic transformation remains to be elucidated (Lamant et al, 2003).
Similarly, the RNF213-ALK fusion has no recognizable protein domains that might contribute to dimerization, and the endogenous function of RNF213 is not known. LIke the MYH9 fusion, the role of the RNF213-ALK fusion in promoting transformation is not yet clear (Cools et al, 2002).
Where:
  MYH9- and RNF213-ALK fusions = any of MYH9(2-1644)-ALK(1067-1620) fusion, RNF213(1-1172)-ALK(1058-1620) fusion
  MYH9(2-1644)-ALK(1067-1620) fusion: with Insertion of residues 1067 to 1620 at 1645 from UniProt:Q9UM73 ALK
  RNF213(1-1172)-ALK(1058-1620) fusion: with Insertion of residues 1058 to 1620 at 1173 from UniProt:Q9UM73 ALK
  p-7Y MYH9- and RNF213-ALK fusions = any of MYH9(2-1644)-p-7Y-ALK(1067-1620) fusion, RNF213(1-1172)-p-7Y-ALK(1058-1620) fusion
  MYH9(2-1644)-p-7Y-ALK(1067-1620) fusion: with Insertion of residues 1067 to 1620 at 1645 from UniProt:Q9UM73 ALK, O4'-phospho-L-tyrosine at 1096, O4'-phospho-L-tyrosine at 1278, O4'-phospho-L-tyrosine at 1282, O4'-phospho-L-tyrosine at 1283, O4'-phospho-L-tyrosine at 1359, O4'-phospho-L-tyrosine at 1507, O4'-phospho-L-tyrosine at 1604
  RNF213(1-1172)-p-7Y-ALK(1058-1620) fusion: with Insertion of residues 1058 to 1620 at 1173 from UniProt:Q9UM73 ALK, O4'-phospho-L-tyrosine at 1096, O4'-phospho-L-tyrosine at 1278, O4'-phospho-L-tyrosine at 1282, O4'-phospho-L-tyrosine at 1283, O4'-phospho-L-tyrosine at 1359, O4'-phospho-L-tyrosine at 1507, O4'-phospho-L-tyrosine at 1604
PMID: 12112524, 12800156

(31) NPM1-ALK- and PI3K-dependent MDM2 phosphorylation
2 ATP + MDM2 -> 2 ADP + p-MDM2
Location: cytosol
Activators (+): NPM1(1-117)-p-7Y ALK(1058-1620) fusion dimer:PI3K
The TP53 ubiquitin ligase MDM2 is phosphorylated downstream of NPM1-ALK signaling in a manner that depends on the kinase activity of both the fusion protein itself and PI3K (Cui et al, 2009). Inhibition of either ALK or PI3K activity decreases levels of S166 phosphorylated MDM2, enhances MDM2 cytoplasmic localization, and in the case of the PI3K inhibitor LY294002, decreases binding between MDM2 and p53 (Cui et al, 2009). These effects are seen both in primary patient tissues and ALCL cell lines, which contain wild-type TP53 and normal levels of MDM2.
Serine 166 phosphorylation of MDM2 activates the protein and promotes its relocalization to the nucleus, where it ubiquitinates TP53 to promote TP53 degradation (Mayo et al, 2001; Feng et al, 2004; reviewed in Wade et al, 2013). Consistent with this, inhibition of MDM2 activity in NPM1-ALK ALCL cells increases the stability, nuclear localization and activity of TP53, upregulates several TP53 targets, and decreases cellular proliferation (Cui et al, 2009).
Where:
  p-MDM2: with O-phospho-L-serine at 166, O-phospho-L-serine at 188
  NPM1(1-117)-p-7Y ALK(1058-1620) fusion dimer:PI3K = complex of PI3K, NPM1(1-117)-p-7Y ALK(1058-1620) fusion dimer
  PI3K = complex of PI3K-catalytic subunit, PI3K-regulatory subunit
  PI3K-catalytic subunit = any of PIK3CA, PIK3CB
  PI3K-regulatory subunit = any of PIK3R1, PIK3R2
PMID: 11504915, 23303139, 19286999, 15169778

Members (sub-pathways included) (94): ADAMTSL4-AS1, AGO1, AGO2, AGO3, AGO4, ALK, ATIC, BCL11A, BCL2A1, BIRC6, CARS1, CCNB1, CDKN1A, CEBPB, CLTC, CUL1, DCTN1, DNMT1, EEF1G, EIF2AK3, EML4, FN1, FOXM1, FRS2, FRS3, GCC2, GRB2, GZMB, HDAC1, HIP1, ICOS, IL10, IL10RA, IL22, IRF4, IRS1, JUN, JUNB, KIF5B, KLC1, LMO7, MAPK1, MAPK3, MAPK8, MAPK9, MCL1, MDM2, MECP2, MIR21, MOV10, MSN, MYH9, NOTCH1, NPM1, PIK3CA, PIK3CB, PIK3R1, PIK3R2, PLCG1, PPFIBP1, PPM1B, PRF1, PRKAR1A, PTPN6, RANBP2, RB1, RBX1, RNF213, RPS27A, RPS6, RRBP1, SEC31A, SHC1, SKP1, SQSTM1, STAT1, STAT3, STAT5A, STRN, TFG, TNRC6C, TP53, TPM3, TPM4, TPR, TWIST1, TYK2, UBA52, UBB, UBC, VCL, WDCP, ZAP70, ZC3HC1